An enzyme

Reaction:
- salicylate = phenol + CO2

Reactions in KEGG:
- Salicylate <=> Phenol + CO2 (R09539)

Substrates:
- salicylate

Products:
- phenol; CO2

The enzyme described above: salicylate decarboxylase
EC 4.1.1.91
Class: Lyases > Carbon-carbon lyases > Carboxy-lyases
Systematic name: salicylate carboxy-lyase
Also called: salicylic acid decarboxylase; Scd

Comment:
- In the reverse direction the enzyme catalyses the regioselective carboxylation of phenol into stoichiometric amounts of salicylate. The enzyme also catalyses the reversible decarboxylation of 2,4-dihydroxybenzoate, 2,6-dihydroxybenzoate, 2,3-dihydroxybenzoate and 4-aminosalicylate [1].

History:
- EC 4.1.1.91 created 2011

References:
- Kirimura K et al. Enzymatic Kolbe-Schmitt reaction to form salicylic acid from phenol: enzymatic characterization and gene identification of a novel enzyme, Trichosporon moniliiforme salicylic acid decarboxylase. Biochem Biophys Res Commun 394:279-84 (2010) PMID:20188702
